Inhbc
Organism: Mus musculus
Protein name: Inhibin beta C chain

Ligands in cell-cell communication lists:
Fst (Follistatin): listed by OmniPath ligrecextra; inhibition